Type: microRNA
Organism: Homo sapiens

Targets:
[this microRNA] destabilizes SOX4 by post transcriptional regulation. PMID 34863188

Regulator: miRNA-214-5p
Identifier: URS00004DAA89_9606